Pathway figure: Organelle Stress and Crosstalk in Kidney Disease
Paper: Organelle Stress and Crosstalk in Kidney Disease. Sho Hasegawa, et al. Kidney360. 2020 Oct 29;1(10):1157-1164. PMC8815491, F2

Caption: Mitochondrial stress responses are deeply involved in kidney disease progression. (A) Energy metabolism alterations of proximal tubules in CKD are shown. Defective fatty acid β-oxidation and mitochondrial dysfunction are observed in fibrotic kidneys, leading to ATP shortage. (B) Energy metabolism alterations of proximal tubules in the early stage of diabetic kidney disease (DKD) are shown. Mitochondrial respiration (mainly fueled by fatty acids and amino acids) is forcibly activated to meet the energy demand for glucose reabsorption in the hyperglycemic state, which increases oxygen consumption and results in renal hypoxia. Mitochondrial respiration in the hypoxic state produces a large amount of reactive oxygen species (ROS). (C) The imbalance in mitochondrial fission and fusion is observed in DKD. The increase in mitochondrial fission results in ROS overproduction. (D) Mitochondrial defects, including the loss of mitochondrial transcription factor A (TFAM) in proximal tubular cells, induce translocation of mitochondrial DNA (mtDNA) to the cytosol, which activates the innate immune pathway, cGAS-STING. This inflammatory response is observed both in AKI and CKD. O2, oxygen.
